# Phr regulon

Organism: Methanobrevibacter smithii DSM 2375
Source: RegPrecise 3
Regulator type: Transcription factor
Regulation mode: repressor
Size: 4 genes in 2 operons
Method: comparative genomics reconstruction; positions are relative to the first gene's start codon

Regulated operons:
Operon grpE-dnaK-dnaJ
  Site: TTATATAACTTTTTGTTACTATA at -217 (score 6.2)
  grpE (METSMIALI_01035): Heat shock protein GrpE
  dnaK (METSMIALI_01036): Chaperone protein DnaK
  dnaJ (METSMIALI_01037): Chaperone protein DnaJ
Operon phr
  Site: TATAGTAACAAAAAGTTATATAA at -46 (score 6.2)
  phr (METSMIALI_01034): Heat shock response regulator Phr, ArsR family

Biological process: Heat shock response
Regulator family: ArsR
Regulator locus tag: METSMIALI_01034
Regulog: Phr - Methanobacteriales
